Abnormal, Role change within caste leads to Weakened, Colony
Key event relationship 1151, AOP-Wiki
Upstream event: Abnormal, Role change within caste
Downstream event: Weakened, Colony

Part of:
- Nicotinic acetylcholine receptor activation contributes to abnormal foraging and leads to colony loss/failure (AOP 87)
- Nicotinic acetylcholine receptor activation followed by desensitization contributes to abnormal foraging and directly leads to colony loss/failure (AOP 89)
- Nosema infection causes abnormal role change that leads to colony loss/failure (AOP 184)